Ankrah2021 - Genome scale metabolic model of Drosophila gut microbe Lactobacillus plantarum (BioModels MODEL2002040006): Threonine biosynthesis
Organism: Lactiplantibacillus plantarum
3 reactions and 4 genes.

- L-Aspartate 4-semialdehyde + H+ + NADPH => L-Homoserine + NADP+ in the cytoplasm. Homoserine dehydrogenase (NADPH) (EC 1.1.1.3), encoded by LpDm1_0924 or LpDm1_1111.
- ATP + L-Homoserine => ADP + H+ + O-Phospho-L-homoserine in the cytoplasm. Homoserine kinase (EC 2.7.1.39), encoded by LpDm1_0923.
- H2O + O-Phospho-L-homoserine => Phosphate + L-Threonine in the cytoplasm. Threonine synthase (EC 4.2.3.1), encoded by LpDm1_0584.